Ortholog: thymosin beta 15
KEGG ortholog K24043
Symbol: TMSB15

[Functional classification]
* KEGG Orthology (KO) > Brite Hierarchies > Protein families: signaling and cellular processes > Cytoskeleton proteins
* Cytoskeleton proteins > Eukaryotic cytoskeleton proteins > Actin filaments / Microfilaments > Actin-binding proteins > Thymosin

[Genes in model organisms]
* Homo sapiens (human): TMSB15A, TMSB15C, TMSB15B
* Mus musculus (house mouse): Tmsb15b2, Tmsb15l, Tmsb15b1, Tmsb15a
* Rattus norvegicus (rat): Tmsb15a, Tmsb15b2
* Danio rerio (zebrafish): tmsb1

[References]
* Yokoyama M et al. Identification and cloning of neuroblastoma-specific and nerve tissue-specific genes through compiled expression profiles. DNA Res 3:311-20 (1996) PMID:9039501
